# S-adenosyl-L-methionine:trans-resveratrol 3,5-O-dimethyltransferase
KEGG reaction R09872

Equation
2 S-Adenosyl-L-methionine + Resveratrol <=> 2 S-Adenosyl-L-homocysteine + Pterostilbene

Compounds
S-Adenosyl-L-methionine (C00019, C15H22N6O5S)
S-Adenosyl-L-homocysteine (C00021, C14H20N6O5S)
Resveratrol (C03582, C14H12O3)
Pterostilbene (C10287, C16H16O3)

Substrate-product pairs
S-Adenosyl-L-methionine / S-Adenosyl-L-homocysteine (RC00003)
Resveratrol / Pterostilbene (RC01558)

Pathways
Stilbenoid, diarylheptanoid and gingerol biosynthesis (map00945)
Biosynthesis of secondary metabolites (map01110)

Enzymes
trans-resveratrol di-O-methyltransferase (EC 2.1.1.240)

Orthologs
trans-resveratrol di-O-methyltransferase (ROMT, K16040)

Comment
two-step reaction (see R09870+R09871)

Cross-references
RHEA: 32106
